Two faces of cGAS-STING signaling in cancer
The cGAS Paradox: Contrasting Roles for cGAS-STING Pathway in Chromosomal Instability. Christy Hong, et al. Cells. 2019 Oct;8(10):1228. PMC6830079, F3

The two faces of cGAS-STING signaling in cancer. (A) cGAS-STING acts as a tumor suppressor by initiating type I interferon signaling (STAT1 axis) and canonical NF-kB signaling. These signaling axes promote immune cell infiltration and cell death in tumors through modulation of transcription of pro-inflammatory and apoptosis signaling molecules. Conversely, it also triggers the other side of type I interferon signaling, the STAT3 axis, and the non-canonical NF-kB pathway to promote metastasis and tumor growth. (B) Other roles of cGAS-STING signaling: (1) a cell non-autonomous role in which cancer cells’ DNA is engulfed by antigen presenting cells (APC) leading to activation of cGAS-STING signaling and cGAMP production in APCs. cGAMP is secreted by the APCs further stimulating immune infiltration (upper panel). (2) Nuclear cGas can also act as an inhibitor of homologous recombination-mediated DNA repair (lower panel).

Possible Homo sapiens genes, matched automatically to the figure's text: CGAS, APC, STAT1, STAT3, CXCL10, TNF, CCL2
